Drug: Simepdekinra (USAN)
KEGG drug D13089

[Properties]
- Formula: C35H50FN7O5
- Exact mass: 667.3857
- Mol weight: 667.81

[Efficacy]
- Anti-inflammatory, IL-17 inhibitor

[Targets]
- IL17A

[Pathways of the targets]
- Cytokine-cytokine receptor interaction (hsa04060)
- IL-17 signaling pathway (hsa04657)
- Th17 cell differentiation (hsa04659)

[Classification]
- Target-based classification of drugs > Signaling molecules and receptors > Cytokines > Interleukins > IL17A

[Comment]
- Treatment of interleukin 17 mediated diseases

[Cross-references]
- CAS: 2978700-29-5
- PubChem: 508750759
